Organism: Homo sapiens

Regulation collected from pathway and interaction resources:
1. ATM (Serine-protein kinase ATM) acts on [this gene product] [SPIKE; PMID 17525332]
2. Signalling regulators without a cited paper, each acts on [this gene product]: CDK2 [HPRD, PhosphoSite, iPTMnet, phosphoELM]; CHEK1 [PhosphoSite, iPTMnet]
3. AR (Androgen receptor) regulates transcription of [this gene product] [HTRIdb; PMID 20610535]
4. Phosphorylation at Ser135 by CDK2 [HPRD, PhosphoSite, phosphoELM]
5. Phosphorylation at Thr160 by CHEK1 [PhosphoSite]
6. Binding partners, no direction known: FUS [HINT, IntAct; PMID 30354839, 35271311]; HNRNPC [HINT, HuRI, IntAct; PMID 33961781, 22365833, 30021884]; HNRNPCL1 [HINT, HuRI; PMID 33961781]; HNRNPCL2 [HINT, HuRI; PMID 33961781]; PCBP1 [HPRD, SPIKE; PMID 16713569]; PIK3CD [HPRD, SPIKE; PMID 16169070, 16713569]; RALYL [HINT, HuRI; PMID 33961781]; SKA2 [HINT, HuRI; PMID 33961781]; SPG7 [HPRD, SPIKE; PMID 16169070, 16713569]; WDR62 [HPRD, SPIKE; PMID 16169070, 17145710]

Intercellular roles and location: intracellular

Target: RALY
Identifier: Q9UKM9
Protein name: RNA-binding protein Raly